Cell Envelope Biosynthesis in Escherichia coli IAI1
Subsystem of iECIAI1_1343, a genome-scale metabolic model of Escherichia coli IAI1. It holds 132 reactions and 49 genes.
The model file names no subsystems; reactions are grouped by the subsystem or pathway that their identifiers have in BiGG, VMH, KEGG or MetaCyc, so a group may be only a fragment of its pathway.

- 2 D-Alanine + ATP C10H12N5O13P3 <=> ADP C10H12N5O10P2 + D-Alanyl-D-alanine + H+ + Phosphate in the cytosol. D-alanine-D-alanine ligase (reversible) (EC 6.3.2.4), encoded by ddlA or ddlB.
- D-Alanyl-D-alanine + ATP C10H12N5O13P3 + UDP-N-acetylmuramoyl-L-alanyl-D-gamma-glutamyl-meso-2,6-diaminopimelate => ADP C10H12N5O10P2 + H+ + Phosphate + UDP-N-acetylmuramoyl-L-alanyl-D-glutamyl-meso-2,6-diaminopimeloyl-D-alanyl-D-alanine in the cytosol. UDP-N-acetylmuramoyl-L-alanyl-D-glutamyl-meso-2,6-diaminopimeloyl-D-alanyl-D-alanine synthetase (EC 6.3.2.10), encoded by murF.
- Undecaprenyl phosphate + UDP-N-acetylmuramoyl-L-alanyl-D-glutamyl-meso-2,6-diaminopimeloyl-D-alanyl-D-alanine => Undecaprenyl-diphospho-N-acetylmuramoyl-L-alanyl-D-glutamyl-meso-2,6-diaminopimeloyl-D-alanyl-D-alanine + UMP C9H11N2O9P in the cytosol. Phospho-N-acetylmuramoyl-pentapeptide-transferase (meso-2,6-diaminopimelate) (EC 2.7.8.13), encoded by mraY.
- UDP-N-acetyl-D-glucosamine + Undecaprenyl-diphospho-N-acetylmuramoyl-L-alanyl-D-glutamyl-meso-2,6-diaminopimeloyl-D-alanyl-D-alanine => H+ + Undecaprenyl-diphospho-N-acetylmuramoyl-(N-acetylglucosamine)-L-ala-D-glu-meso-2,6-diaminopimeloyl-D-ala-D-ala + UDP C9H11N2O12P2 in the cytosol. UDP-N-acetylglucosamine-N-acetylmuramyl-(pentapeptide)pyrophosphoryl-undecaprenol N-acetylglucosamine transferase (EC 2.4.1.227), encoded by murG.
- Acetyl-CoA + D-Glucosamine 1-phosphate => N-Acetyl-D-glucosamine 1-phosphate + CoA + H+ in the cytosol. Glucosamine-1-phosphate N-acetyltransferase (EC 2.3.1.4, 2.3.1.157), encoded by glmU.
- N-Acetyl-D-glucosamine 1-phosphate + H+ + UTP C9H11N2O15P3 => Diphosphate + UDP-N-acetyl-D-glucosamine in the cytosol. UDP-N-acetylglucosamine diphosphorylase (EC 2.7.7.23), encoded by glmU.
- UDP-N-acetyl-D-glucosamine <=> UDP-N-acetyl-D-mannosamine in the cytosol. UDP-N-acetylglucosamine 2-epimerase (EC 5.1.3.14), encoded by rffE.
- H2O + 2 NAD+ + UDP-N-acetyl-D-mannosamine => 3 H+ + 2 NADH + UDP-N-acetyl-D-mannosaminouronate in the cytosol. UDP-N-acetyl-D-mannosamine oxidoreductase (EC 1.1.1.336), encoded by rffD.
- UDP-N-acetyl-D-mannosaminouronate + Undecaprenyl diphospho N-acetyl-glucosamine => H+ + UDP C9H11N2O12P2 + Undecaprenyl-diphospho-N-acetylglucosamine-N-acetylmannosaminuronate in the cytosol. UDP-N-acetyl-D-mannosaminuronic acid transferase (EC 2.4.1.180), encoded by rffM.
- DTDP-4-acetamido-4,6-dideoxy-D-galactose + Undecaprenyl-diphospho-N-acetylglucosamine-N-acetylmannosaminuronate => DTDP C10H13N2O11P2 + H+ + Undecaprenyl-diphospho N-acetylglucosamine-N-acetylmannosaminuronate-N-acetamido-4,6-dideoxy-D-galactose in the cytosol. DTDP-N-4-acetamido-4,6-dideoxy-D-galactose transferase (EC 2.4.1.325), encoded by rffT.
- Phosphoenolpyruvate + UDP-N-acetyl-D-glucosamine => Phosphate + UDP-N-acetyl-3-O-(1-carboxyvinyl)-D-glucosamine in the cytosol. UDP-N-acetylglucosamine 1-carboxyvinyltransferase (EC 2.5.1.7), encoded by murA.
- H+ + NADPH + UDP-N-acetyl-3-O-(1-carboxyvinyl)-D-glucosamine => NADP+ + UDP-N-acetylmuramate in the cytosol. UDP-N-acetylenolpyruvoylglucosamine reductase (EC 1.3.1.98), encoded by murB.
- L-Alanine + ATP C10H12N5O13P3 + UDP-N-acetylmuramate => ADP C10H12N5O10P2 + H+ + Phosphate + UDP-N-acetylmuramoyl-L-alanine in the cytosol. UDP-N-acetylmuramoyl-L-alanine synthetase (EC 6.3.2.8), encoded by murC.
- ATP C10H12N5O13P3 + D-Glutamate + UDP-N-acetylmuramoyl-L-alanine => ADP C10H12N5O10P2 + H+ + Phosphate + UDP-N-acetylmuramoyl-L-alanyl-D-glutamate in the cytosol. UDP-N-acetylmuramoyl-L-alanyl-D-glutamate synthetase (EC 6.3.2.9), encoded by murD.
- Meso-2,6-Diaminoheptanedioate + ATP C10H12N5O13P3 + UDP-N-acetylmuramoyl-L-alanyl-D-glutamate => ADP C10H12N5O10P2 + H+ + Phosphate + UDP-N-acetylmuramoyl-L-alanyl-D-gamma-glutamyl-meso-2,6-diaminopimelate in the cytosol. UDP-N-acetylmuramoyl-L-alanyl-D-glutamyl-meso-2,6-diaminopimelate synthetase (EC 6.3.2.13), encoded by murE.
- UDP-N-acetyl-D-glucosamine + Undecaprenyl phosphate => UMP C9H11N2O9P + Undecaprenyl diphospho N-acetyl-glucosamine in the cytosol. UDP-N-acetylglucosamine:undecaprenylphosphate N-acetylglucosamine -1-phosphate transferase, encoded by rfe.
- D-Glucose 1-phosphate + H+ + UTP C9H11N2O15P3 => Diphosphate + UDPglucose in the cytosol. UTP-glucose-1-phosphate uridylyltransferase (irreversible) (EC 2.7.7.9, 2.7.7.64), encoded by galU.
- H2O + 2 NAD+ + UDPglucose => 3 H+ + 2 NADH + UDP-D-glucuronate in the cytosol. UDPglucose 6-dehydrogenase (EC 1.1.1.22), encoded by ugd.
- D-Fructose 6-phosphate + L-Glutamine => D-Glucosamine 6-phosphate + L-Glutamate in the cytosol. Glutamine-fructose-6-phosphate transaminase (EC 2.6.1.16), encoded by glmS.
- D-Glucosamine 1-phosphate <=> D-Glucosamine 6-phosphate in the cytosol. Phosphoglucosamine mutase (EC 5.4.2.10), encoded by glmM.
- D-Glutamate <=> L-Glutamate in the cytosol. Glutamate racemase (EC 5.1.1.3), encoded by murI.
- DTDP-4-dehydro-6-deoxy-D-glucose + L-Glutamate => 2-Oxoglutarate + DTDP-4-amino-4,6-dideoxy-D-galactose in the cytosol. DTDP-4-amino-4,6-dideoxy-D-glucose transaminase (EC 2.6.1.59), encoded by rffA.
- Acetyl-CoA + DTDP-4-amino-4,6-dideoxy-D-galactose => CoA + DTDP-4-acetamido-4,6-dideoxy-D-galactose + H+ in the cytosol. DTDP-4-amino-4,6-dideoxy-D-glucose acetyltransferase (EC 2.3.1.210), encoded by rffC.
- H2O + 1D-myo-Inositol 1-phosphate => Myo-Inositol + Phosphate in the cytosol. Myo-inositol 1-phosphatase (EC 3.1.3.25), encoded by suhB.
- Acetoacetyl-ACP + H+ + NADPH <=> (3R)-3-Hydroxyacyl-[acyl-carrier protein] + NADP+ in the cytosol. 3-oxoacyl-[acyl-carrier-protein] reductase (n-C4:0) (EC 1.1.1.100), encoded by fabG.
- (3R)-3-Hydroxyacyl-[acyl-carrier protein] => But-2-enoyl-[acyl-carrier protein] + H2O in the cytosol. 3-hydroxyacyl-[acyl-carrier-protein] dehydratase (n-C4:0) (EC 4.2.1.58), encoded by fabA or fabZ.
- But-2-enoyl-[acyl-carrier protein] + H+ + NADH => Butyryl-ACP (n-C4:0ACP) + NAD+ in the cytosol. Enoyl-[acyl-carrier-protein] reductase (NADH) (n-C4:0) (EC 2.3.1.-), encoded by fabI.
- Butyryl-ACP (n-C4:0ACP) + H+ + Malonyl-[acyl-carrier protein] => 3-Oxohexanoyl-[acyl-carrier protein] + Acyl carrier protein + CO2 in the cytosol. 3-oxoacyl-[acyl-carrier-protein] synthase (n-C6:0) (EC 2.3.1.86), encoded by fabF or fabB.
- 3-Oxohexanoyl-[acyl-carrier protein] + H+ + NADPH <=> (R)-3-Hydroxyhexanoyl-[acyl-carrier protein] + NADP+ in the cytosol. 3-oxoacyl-[acyl-carrier-protein] reductase (n-C6:0) (EC 2.3.1.86, 2.3.1.-, 2.3.1.85, 1.1.1.100), encoded by fabG.
- (R)-3-Hydroxyhexanoyl-[acyl-carrier protein] => H2O + Trans-Hex-2-enoyl-[acyl-carrier protein] in the cytosol. 3-hydroxyacyl-[acyl-carrier-protein] dehydratase (n-C6:0) (EC 2.3.1.85, 4.2.1.58, 2.3.1.86, 4.2.1.59, 2.3.1.-), encoded by fabA or fabZ.
- H+ + NADH + Trans-Hex-2-enoyl-[acyl-carrier protein] => Hexanoyl-ACP (n-C6:0ACP) + NAD+ in the cytosol. Enoyl-[acyl-carrier-protein] reductase (NADH) (n-C6:0) (EC 2.3.1.-), encoded by fabI.
- H+ + Hexanoyl-ACP (n-C6:0ACP) + Malonyl-[acyl-carrier protein] => 3-Oxooctanoyl-[acyl-carrier protein] + Acyl carrier protein + CO2 in the cytosol. 3-oxoacyl-[acyl-carrier-protein] synthase (n-C8:0) (EC 2.3.1.86), encoded by fabB or fabF.
- 3-Oxooctanoyl-[acyl-carrier protein] + H+ + NADPH <=> (R)-3-Hydroxyoctanoyl-[acyl-carrier protein] + NADP+ in the cytosol. 3-oxoacyl-[acyl-carrier-protein] reductase (n-C8:0) (EC 2.3.1.86, 2.3.1.-, 2.3.1.85, 1.1.1.100), encoded by fabG.
- (R)-3-Hydroxyoctanoyl-[acyl-carrier protein] => H2O + Trans-Oct-2-enoyl-[acyl-carrier protein] in the cytosol. 3-hydroxyacyl-[acyl-carrier-protein] dehydratase (n-C8:0) (EC 2.3.1.85, 4.2.1.58, 2.3.1.86, 4.2.1.61, 4.2.1.59, 2.3.1.-), encoded by fabA or fabZ.
- H+ + NADH + Trans-Oct-2-enoyl-[acyl-carrier protein] => NAD+ + Octanoyl-ACP (n-C8:0ACP) in the cytosol. Enoyl-[acyl-carrier-protein] reductase (NADH) (n-C8:0) (EC 2.3.1.-), encoded by fabI.
- H+ + Malonyl-[acyl-carrier protein] + Octanoyl-ACP (n-C8:0ACP) => 3-Oxodecanoyl-[acyl-carrier protein] + Acyl carrier protein + CO2 in the cytosol. 3-oxoacyl-[acyl-carrier-protein] synthase (n-C10:0) (EC 2.3.1.86), encoded by fabB or fabF.
- 3-Oxodecanoyl-[acyl-carrier protein] + H+ + NADPH <=> (R)-3-Hydroxydecanoyl-[acyl-carrier protein] + NADP+ in the cytosol. 3-oxoacyl-[acyl-carrier-protein] reductase (n-C10:0) (EC 2.3.1.86, 2.3.1.-, 2.3.1.85, 1.1.1.100), encoded by fabG.
- (R)-3-Hydroxydecanoyl-[acyl-carrier protein] => H2O + Trans-Dec-2-enoyl-[acyl-carrier protein] in the cytosol. 3-hydroxyacyl-[acyl-carrier-protein] dehydratase (n-C10:0) (EC 2.3.1.85, 4.2.1.58, 4.2.1.60, 2.3.1.86, 4.2.1.61, 4.2.1.59, 2.3.1.-), encoded by fabA or fabZ.
- H+ + NADH + Trans-Dec-2-enoyl-[acyl-carrier protein] => Decanoyl-ACP (n-C10:0ACP) + NAD+ in the cytosol. Enoyl-[acyl-carrier-protein] reductase (NADH) (n-C10:0) (EC 2.3.1.-), encoded by fabI.
- Decanoyl-ACP (n-C10:0ACP) + H+ + Malonyl-[acyl-carrier protein] => 3-Oxododecanoyl-[acyl-carrier protein] + Acyl carrier protein + CO2 in the cytosol. 3-oxoacyl-[acyl-carrier-protein] synthase (n-C12:0) (EC 2.3.1.86), encoded by fabF or fabB.
- 3-Oxododecanoyl-[acyl-carrier protein] + H+ + NADPH <=> (R)-3-Hydroxydodecanoyl-[acyl-carrier protein] + NADP+ in the cytosol. 3-oxoacyl-[acyl-carrier-protein] reductase (n-C12:0) (EC 2.3.1.86, 2.3.1.-, 2.3.1.85, 1.1.1.100), encoded by fabG.
- (R)-3-Hydroxydodecanoyl-[acyl-carrier protein] => H2O + Trans-Dodec-2-enoyl-[acyl-carrier protein] in the cytosol. 3-hydroxyacyl-[acyl-carrier-protein] dehydratase (n-C12:0) (EC 2.3.1.85, 4.2.1.58, 4.2.1.60, 2.3.1.86, 4.2.1.61, 4.2.1.59, 2.3.1.-), encoded by fabZ or fabA.
- H+ + NADH + Trans-Dodec-2-enoyl-[acyl-carrier protein] => Dodecanoyl-ACP (n-C12:0ACP) + NAD+ in the cytosol. Enoyl-[acyl-carrier-protein] reductase (NADH) (n-C12:0) (EC 2.3.1.-), encoded by fabI.
- Dodecanoyl-ACP (n-C12:0ACP) + H+ + Malonyl-[acyl-carrier protein] => 3-Oxotetradecanoyl-[acyl-carrier protein] + Acyl carrier protein + CO2 in the cytosol. 3-oxoacyl-[acyl-carrier-protein] synthase (n-C14:0) (EC 2.3.1.86), encoded by fabB or fabF.
- 3-Oxotetradecanoyl-[acyl-carrier protein] + H+ + NADPH <=> (R)-3-Hydroxytetradecanoyl-[acyl-carrier protein] + NADP+ in the cytosol. 3-oxoacyl-[acyl-carrier-protein] reductase (n-C14:0) (EC 2.3.1.86, 2.3.1.-, 2.3.1.85, 1.1.1.100), encoded by fabG.
- (R)-3-Hydroxytetradecanoyl-[acyl-carrier protein] => H2O + Trans-Tetradec-2-enoyl-[acyl-carrier protein] in the cytosol. 3-hydroxyacyl-[acyl-carrier-protein] dehydratase (n-C14:0) (EC 2.3.1.85, 2.3.1.86, 4.2.1.61, 4.2.1.59, 2.3.1.-), encoded by fabA or fabZ.
- H+ + NADH + Trans-Tetradec-2-enoyl-[acyl-carrier protein] => Myristoyl-ACP (n-C14:0ACP) + NAD+ in the cytosol. Enoyl-[acyl-carrier-protein] reductase (NADH) (n-C14:0) (EC 2.3.1.-), encoded by fabI.
- H+ + Malonyl-[acyl-carrier protein] + Myristoyl-ACP (n-C14:0ACP) => 3-Oxohexadecanoyl-[acyl-carrier protein] + Acyl carrier protein + CO2 in the cytosol. 3-oxoacyl-[acyl-carrier-protein] synthase (n-C16:0) (EC 2.3.1.86), encoded by fabB or fabF.
- 3-Oxohexadecanoyl-[acyl-carrier protein] + H+ + NADPH <=> R-3-hydroxypalmitoyl-[acyl-carrier protein] + NADP+ in the cytosol. 3-oxoacyl-[acyl-carrier-protein] reductase (n-C16:0) (EC 2.3.1.86, 2.3.1.-, 2.3.1.85, 1.1.1.100), encoded by fabG.
- R-3-hydroxypalmitoyl-[acyl-carrier protein] => H2O + Trans-Hexadec-2-enoyl-[acyl-carrier protein] in the cytosol. 3-hydroxyacyl-[acyl-carrier-protein] dehydratase (n-C16:0) (EC 2.3.1.85, 2.3.1.86, 4.2.1.61, 4.2.1.59, 2.3.1.-), encoded by fabA or fabZ.
- H+ + NADH + Trans-Hexadec-2-enoyl-[acyl-carrier protein] => NAD+ + Palmitoyl-ACP (n-C16:0ACP) in the cytosol. Enoyl-[acyl-carrier-protein] reductase (NADH) (n-C16:0) (EC 1.3.1.9), encoded by fabI.
- H+ + Malonyl-[acyl-carrier protein] + Palmitoyl-ACP (n-C16:0ACP) => 3-Oxooctadecanoyl-[acyl-carrier protein] + Acyl carrier protein + CO2 in the cytosol. 3-oxoacyl-[acyl-carrier-protein] synthase (n-C18:0) (EC 2.3.1.41), encoded by fabF or fabB.
- 3-Oxooctadecanoyl-[acyl-carrier protein] + H+ + NADPH <=> (R)-3-Hydroxyoctadecanoyl-[acyl-carrier protein] + NADP+ in the cytosol. 3-oxoacyl-[acyl-carrier-protein] reductase (n-C18:0) (EC 1.1.1.100), encoded by fabG.
- (R)-3-Hydroxyoctadecanoyl-[acyl-carrier protein] => H2O + Trans-octadec-2-enoyl-[acyl-carrier protein] in the cytosol. 3-hydroxyacyl-[acyl-carrier-protein] dehydratase (n-C18:0) (EC 4.2.1.61, 4.2.1.-, 2.3.1.-), encoded by fabA or fabZ.
- H+ + NADH + Trans-octadec-2-enoyl-[acyl-carrier protein] => NAD+ + Octadecanoyl-ACP (n-C18:0ACP) in the cytosol. Enoyl-[acyl-carrier-protein] reductase (NADH) (n-C18:0) (EC 1.3.1.9), encoded by fabI.
- H+ + NADPH + Trans-octadec-2-enoyl-[acyl-carrier protein] => NADP+ + Octadecanoyl-ACP (n-C18:0ACP) in the cytosol. Enoyl-[acyl-carrier-protein] reductase (NADPH) (n-C18:0) (EC 1.3.1.10), encoded by fabI.
- Acyl carrier protein + ATP C10H12N5O13P3 + Tetradecanoate (n-C14:0) => AMP C10H12N5O7P + Myristoyl-ACP (n-C14:0ACP) + Diphosphate in the cytosol. Acyl-[acyl-carrier-protein] synthetase (n-C14:0) (EC 6.2.1.20), encoded by aas and acpP.
- H2O + Myristoyl-ACP (n-C14:0ACP) => Acyl carrier protein + H+ + Tetradecanoate (n-C14:0) in the cytosol. Fatty-acyl-ACP hydrolase (EC 3.1.2.14), encoded by acpH.
- Acyl carrier protein + ATP C10H12N5O13P3 + Tetradecenoate (n-C14:1) => AMP C10H12N5O7P + Diphosphate + Cis-tetradec-7-enoyl-[acyl-carrier protein] (n-C14:1) in the cytosol. Acyl-[acyl-carrier-protein] synthetase  (n-C14:1) (EC 6.2.1.20), encoded by aas and acpP.
- H+ + Malonyl-[acyl-carrier protein] + Cis-tetradec-7-enoyl-[acyl-carrier protein] (n-C14:1) => 3-oxo-cis-palm-9-eoyl-[acyl-carrier protein] + Acyl carrier protein + CO2 in the cytosol. 3-oxoacyl-[acyl-carrier-protein] synthase (n-C16:1) (EC 2.3.1.41), encoded by fabB.
- 3-oxo-cis-palm-9-eoyl-[acyl-carrier protein] + H+ + NADPH => (R)-3-hydroxy-cis-palm-9-eoyl-[acyl-carrier protein] + NADP+ in the cytosol. 3-oxoacyl-[acyl-carrier-protein] reductase (n-C16:1) (EC 1.1.1.100), encoded by fabG.
- (R)-3-hydroxy-cis-palm-9-eoyl-[acyl-carrier protein] => H2O + Trans-3-cis-9-palmitoleoyl-[acyl-carrier protein] in the cytosol. 3-hydroxyacyl-[acyl-carrier-protein] dehydratase (n-C16:1) (EC 4.2.1.61), encoded by fabZ or fabA.
- H+ + NADH + Trans-3-cis-9-palmitoleoyl-[acyl-carrier protein] => Cis-hexadec-9-enoyl-[acyl-carrier protein] (n-C16:1) + NAD+ in the cytosol. Enoyl-[acyl-carrier-protein] reductase (NADH) (n-C16:1) (EC 1.3.1.9), encoded by fabI.
- H+ + Cis-hexadec-9-enoyl-[acyl-carrier protein] (n-C16:1) + Malonyl-[acyl-carrier protein] => 3-oxo-cis-vacc-11-enoyl-[acyl-carrier protein] + Acyl carrier protein + CO2 in the cytosol. 3-oxoacyl-[acyl-carrier-protein] synthase (n-C18:1) (EC 2.3.1.179), encoded by fabF.
- 3-oxo-cis-vacc-11-enoyl-[acyl-carrier protein] + H+ + NADPH => (R)-3-hydroxy-cis-vacc-11-enoyl-[acyl-carrier protein] + NADP+ in the cytosol. 3-oxoacyl-[acyl-carrier-protein] reductase (n-C18:1) (EC 1.1.1.100), encoded by fabG.
- (R)-3-hydroxy-cis-vacc-11-enoyl-[acyl-carrier protein] => H2O + Trans-3-cis-11-vacceoyl-[acyl-carrier protein] in the cytosol. 3-hydroxyacyl-[acyl-carrier-protein] dehydratase (n-C18:1) (EC 4.2.1.61), encoded by fabA or fabZ.
- H+ + NADH + Trans-3-cis-11-vacceoyl-[acyl-carrier protein] => NAD+ + Cis-octadec-11-enoyl-[acyl-carrier protein] (n-C18:1) in the cytosol. Enoyl-[acyl-carrier-protein] reductase (NADH) (n-C18:1) (EC 1.3.1.9), encoded by fabI.
- H+ + NADPH + Trans-3-cis-11-vacceoyl-[acyl-carrier protein] => NADP+ + Cis-octadec-11-enoyl-[acyl-carrier protein] (n-C18:1) in the cytosol. Enoyl-[acyl-carrier-protein] reductase (NADPH) (n-C18:1) (EC 1.3.1.10), encoded by fabI.
- Acyl carrier protein + ATP C10H12N5O13P3 + Hexadecanoate (n-C16:0) => AMP C10H12N5O7P + Palmitoyl-ACP (n-C16:0ACP) + Diphosphate in the cytosol. Acyl-[acyl-carrier-protein] synthetase  (n-C16:0) (EC 6.2.1.20), encoded by aas and acpP.
- H2O + Palmitoyl-ACP (n-C16:0ACP) => Acyl carrier protein + H+ + Hexadecanoate (n-C16:0) in the cytosol. Fatty-acyl-ACP hydrolase (EC 3.1.2.14), encoded by acpH.
- Acyl carrier protein + ATP C10H12N5O13P3 + Hexadecenoate (n-C16:1) => AMP C10H12N5O7P + Cis-hexadec-9-enoyl-[acyl-carrier protein] (n-C16:1) + Diphosphate in the cytosol. Acyl-[acyl-carrier-protein] synthetase  (n-C16:1), encoded by aas and acpP.
- H2O + Cis-hexadec-9-enoyl-[acyl-carrier protein] (n-C16:1) => Acyl carrier protein + H+ + Hexadecenoate (n-C16:1) in the cytosol. Fatty-acyl-ACP hydrolase (EC 3.1.2.14), encoded by acpH.
- Acyl carrier protein + ATP C10H12N5O13P3 + Octadecenoate (n-C18:1) => AMP C10H12N5O7P + Cis-octadec-11-enoyl-[acyl-carrier protein] (n-C18:1) + Diphosphate in the cytosol. Acyl-[acyl-carrier-protein] synthetase  (n-C18:1), encoded by aas and acpP.
- Acyl carrier protein + ATP C10H12N5O13P3 + Octadecanoate (n-C18:0) => AMP C10H12N5O7P + Octadecanoyl-ACP (n-C18:0ACP) + Diphosphate in the cytosol. Acyl-[acyl-carrier-protein] synthetase  (n-C18:0) (EC 6.2.1.20), encoded by aas and acpP.
- Acyl carrier protein + ATP C10H12N5O13P3 + Dodecanoate (n-C12:0) => AMP C10H12N5O7P + Dodecanoyl-ACP (n-C12:0ACP) + Diphosphate in the cytosol. Acyl-[acyl-carrier-protein] synthetase  (n-C12:0) (EC 6.2.1.), encoded by aas and acpP.
- Dodecanoyl-ACP (n-C12:0ACP) + H2O => Acyl carrier protein + Dodecanoate (n-C12:0) + H+ in the cytosol. Fatty-acyl-ACP hydrolase (EC 3.1.2.21), encoded by acpH.
- Acyl carrier protein + ATP C10H12N5O13P3 + Decanoate (n-C10:0) => AMP C10H12N5O7P + Decanoyl-ACP (n-C10:0ACP) + Diphosphate in the cytosol. Acyl-[acyl-carrier-protein] synthetase  (n-C10:0) (EC 6.2.1.20), encoded by aas and acpP.
- Decanoyl-ACP (n-C10:0ACP) + H2O => Acyl carrier protein + Decanoate (n-C10:0) + H+ in the cytosol. Fatty-acyl-ACP hydrolase (EC 3.1.2.21), encoded by acpH.
- Acyl carrier protein + ATP C10H12N5O13P3 + Octanoate (n-C8:0) => AMP C10H12N5O7P + Octanoyl-ACP (n-C8:0ACP) + Diphosphate in the cytosol. Acyl-[acyl-carrier-protein] synthetase  (n-C8:0) (EC 6.2.1.), encoded by aas and acpP.
- H2O + Octanoyl-ACP (n-C8:0ACP) => Acyl carrier protein + H+ + Octanoate (n-C8:0) in the cytosol. Fatty-acyl-ACP hydrolase (EC 3.1.2.21), encoded by acpH.
- H+ + NADPH + Trans-3-cis-9-palmitoleoyl-[acyl-carrier protein] => Cis-hexadec-9-enoyl-[acyl-carrier protein] (n-C16:1) + NADP+ in the cytosol. Enoyl-[acyl-carrier-protein] reductase (NADPH) (n-C16:1) (EC 1.3.1.10), encoded by fabI.
- H2O + Cis-tetradec-7-enoyl-[acyl-carrier protein] (n-C14:1) => Acyl carrier protein + H+ + Tetradecenoate (n-C14:1) in the cytosol. Fatty-acyl-ACP hydrolase (EC 3.1.2.14), encoded by acpH.
- H+ + NADPH + Trans-Hexadec-2-enoyl-[acyl-carrier protein] => NADP+ + Palmitoyl-ACP (n-C16:0ACP) in the cytosol. Enoyl-[acyl-carrier-protein] reductase (NADPH) (n-C16:0) (EC 1.3.1.10), encoded by fabI.
- H+ + NADPH + Trans-Tetradec-2-enoyl-[acyl-carrier protein] => Myristoyl-ACP (n-C14:0ACP) + NADP+ in the cytosol. Enoyl-[acyl-carrier-protein] reductase (NADPH) (n-C14:0) (EC 2.3.1.86), encoded by fabI.
- H+ + NADPH + Trans-Dodec-2-enoyl-[acyl-carrier protein] => Dodecanoyl-ACP (n-C12:0ACP) + NADP+ in the cytosol. Enoyl-[acyl-carrier-protein] reductase (NADPH) (n-C12:0) (EC 2.3.1.86), encoded by fabI.
- H+ + NADPH + Trans-Dec-2-enoyl-[acyl-carrier protein] => Decanoyl-ACP (n-C10:0ACP) + NADP+ in the cytosol. Enoyl-[acyl-carrier-protein] reductase (NADPH) (n-C10:0) (EC 2.3.1.86), encoded by fabI.
- Trans-Dec-2-enoyl-[acyl-carrier protein] <=> Cis-dec-3-enoyl-[acyl-carrier protein] (n-C10:1) in the cytosol. Trans-2-decenoyl-ACP isomerase, encoded by fabA.
- Cis-dec-3-enoyl-[acyl-carrier protein] (n-C10:1) + H+ + Malonyl-[acyl-carrier protein] => 3-oxo-cis-dodec-5-enoyl-[acyl-carrier protein] + Acyl carrier protein + CO2 in the cytosol. 3-oxoacyl-[acyl-carrier-protein] synthase (n-C12:1) (EC 2.3.1.41), encoded by fabB.
- 3-oxo-cis-dodec-5-enoyl-[acyl-carrier protein] + H+ + NADPH => (R)-3-hydroxy-cis-dodec-5-enoyl-[acyl-carrier protein] + NADP+ in the cytosol. 3-oxoacyl-[acyl-carrier-protein] reductase (n-C12:1) (EC 1.1.1.100), encoded by fabG.
- (R)-3-hydroxy-cis-dodec-5-enoyl-[acyl-carrier protein] => H2O + Trans-3-cis-5-dodecenoyl-[acyl-carrier protein] in the cytosol. 3-hydroxyacyl-[acyl-carrier-protein] dehydratase (n-C12:1) (EC 4.2.1.61), encoded by fabZ or fabA.
- H+ + NADH + Trans-3-cis-5-dodecenoyl-[acyl-carrier protein] => Cis-dodec-5-enoyl-[acyl-carrier protein] (n-C12:1) + NAD+ in the cytosol. Enoyl-[acyl-carrier-protein] reductase (NADH) (n-C12:1) (EC 1.3.1.9), encoded by fabI.
- Cis-dodec-5-enoyl-[acyl-carrier protein] (n-C12:1) + H+ + Malonyl-[acyl-carrier protein] => 3-oxo-cis-myristol-7-eoyl-[acyl-carrier protein] + Acyl carrier protein + CO2 in the cytosol. 3-oxoacyl-[acyl-carrier-protein] synthase (n-C14:1) (EC 2.3.1.41), encoded by fabB.
- 3-oxo-cis-myristol-7-eoyl-[acyl-carrier protein] + H+ + NADPH => (R)-3-hydroxy-cis-myristol-7-eoyl-[acyl-carrier protein] + NADP+ in the cytosol. 3-oxoacyl-[acyl-carrier-protein] reductase (n-C14:1) (EC 1.1.1.100), encoded by fabG.
- (R)-3-hydroxy-cis-myristol-7-eoyl-[acyl-carrier protein] => H2O + Trans-3-cis-7-myristoleoyl-[acyl-carrier protein] in the cytosol. 3-hydroxyacyl-[acyl-carrier-protein] dehydratase (n-C14:1) (EC 4.2.1.61), encoded by fabA or fabZ.
- H+ + NADH + Trans-3-cis-7-myristoleoyl-[acyl-carrier protein] => NAD+ + Cis-tetradec-7-enoyl-[acyl-carrier protein] (n-C14:1) in the cytosol. Enoyl-[acyl-carrier-protein] reductase (NADH) (n-C14:1) (EC 1.3.1.9), encoded by fabI.
- H+ + NADPH + Trans-3-cis-7-myristoleoyl-[acyl-carrier protein] => NADP+ + Cis-tetradec-7-enoyl-[acyl-carrier protein] (n-C14:1) in the cytosol. Enoyl-[acyl-carrier-protein] reductase (NADPH) (n-C14:1) (EC 1.3.1.10), encoded by fabI.
- H+ + NADPH + Trans-3-cis-5-dodecenoyl-[acyl-carrier protein] => Cis-dodec-5-enoyl-[acyl-carrier protein] (n-C12:1) + NADP+ in the cytosol. Enoyl-[acyl-carrier-protein] reductase (NADPH) (n-C12:1) (EC 1.3.1.10), encoded by fabI.
- H+ + NADPH + Trans-Oct-2-enoyl-[acyl-carrier protein] => NADP+ + Octanoyl-ACP (n-C8:0ACP) in the cytosol. Enoyl-[acyl-carrier-protein] reductase (NADPH) (n-C8:0) (EC 2.3.1.86), encoded by fabI.
- H+ + NADPH + Trans-Hex-2-enoyl-[acyl-carrier protein] => Hexanoyl-ACP (n-C6:0ACP) + NADP+ in the cytosol. Enoyl-[acyl-carrier-protein] reductase (NADPH) (n-C6:0) (EC 2.3.1.86), encoded by fabI.
- But-2-enoyl-[acyl-carrier protein] + H+ + NADPH => Butyryl-ACP (n-C4:0ACP) + NADP+ in the cytosol. Enoyl-[acyl-carrier-protein] reductase (NADPH) (n-C4:0) (EC 2.3.1.86), encoded by fabI.
- Ethanolamine => Acetaldehyde + Ammonium in the cytosol. Ethanolamine ammonia-lyase (EC 4.3.1.7), encoded by eutC and eutB.
- DTTP C10H13N2O14P3 + D-Glucose 1-phosphate + H+ => DTDPglucose + Diphosphate in the cytosol. Glucose-1-phosphate thymidylyltransferase (EC 2.7.7.24), encoded by rffH.
- DTDPglucose => DTDP-4-dehydro-6-deoxy-D-glucose + H2O in the cytosol. DTDPglucose 4,6-dehydratase (EC 4.2.1.46), encoded by rffG.
- ATP C10H12N5O13P3 [cytosol] + CoA [cytosol] + Decanoate (n-C10:0) [periplasm] + H+ [periplasm] => AMP C10H12N5O7P [cytosol] + Decanoyl-CoA (n-C10:0CoA) [cytosol] + H+ [cytosol] + Diphosphate [cytosol]. Fatty-acid-CoA ligase (decanoate transport via vectoral Co-A coupling), encoded by fadD or ydiD.
- Decanoyl-CoA (n-C10:0CoA) + H2O => CoA + Decanoate (n-C10:0) + H+ in the cytosol. Fatty-acid-CoA thioesterase (decanoate) (EC 3.1.2.2), encoded by tesB.
- ATP C10H12N5O13P3 [cytosol] + CoA [cytosol] + Dodecanoate (n-C12:0) [periplasm] + H+ [periplasm] => AMP C10H12N5O7P [cytosol] + Dodecanoyl-CoA (n-C12:0CoA) [cytosol] + H+ [cytosol] + Diphosphate [cytosol]. Fatty-acid-CoA ligase (dodecanoate transport via vectoral Co-A coupling), encoded by ydiD or fadD.
- Dodecanoyl-CoA (n-C12:0CoA) + H2O => CoA + Dodecanoate (n-C12:0) + H+ in the cytosol. Fatty-acid-CoA thioesterase (dodecanoate) (EC 3.1.2.2), encoded by tesB.
- ATP C10H12N5O13P3 [cytosol] + CoA [cytosol] + H+ [periplasm] + Tetradecanoate (n-C14:0) [periplasm] => AMP C10H12N5O7P [cytosol] + H+ [cytosol] + Diphosphate [cytosol] + Tetradecanoyl-CoA (n-C14:0CoA) [cytosol]. Fatty-acid-CoA ligase (tetradecanoate transport via vectoral Co-A coupling), encoded by ydiD or fadD.
- H2O + Tetradecanoyl-CoA (n-C14:0CoA) => CoA + H+ + Tetradecanoate (n-C14:0) in the cytosol. Fatty-acid-CoA thioesterase (tetradecanoate) (EC 3.1.2.2), encoded by tesB.
- ATP C10H12N5O13P3 [cytosol] + CoA [cytosol] + H+ [periplasm] + Tetradecenoate (n-C14:1) [periplasm] => AMP C10H12N5O7P [cytosol] + H+ [cytosol] + Diphosphate [cytosol] + Tetradecenoyl-CoA (n-C14:1CoA) [cytosol]. Fatty-acid-CoA ligase (tetradecenoate transport via vectoral Co-A coupling), encoded by ydiD or fadD.
- H2O + Tetradecenoyl-CoA (n-C14:1CoA) => CoA + H+ + Tetradecenoate (n-C14:1) in the cytosol. Fatty-acid-CoA thioesterase (tetradecenoate), encoded by tesB.
- ATP C10H12N5O13P3 [cytosol] + CoA [cytosol] + H+ [periplasm] + Hexadecanoate (n-C16:0) [periplasm] => AMP C10H12N5O7P [cytosol] + H+ [cytosol] + Palmitoyl-CoA (n-C16:0CoA) [cytosol] + Diphosphate [cytosol]. Fatty-acid-CoA ligase (hexadecanoate transport via vectoral Co-A coupling), encoded by ydiD or fadD.
- H2O + Palmitoyl-CoA (n-C16:0CoA) => CoA + H+ + Hexadecanoate (n-C16:0) in the cytosol. Fatty-acid-CoA thioesterase (hexadecanoate) (EC 3.1.2.22, 3.1.2.2), encoded by tesB.
- ATP C10H12N5O13P3 [cytosol] + CoA [cytosol] + H+ [periplasm] + Hexadecenoate (n-C16:1) [periplasm] => AMP C10H12N5O7P [cytosol] + H+ [cytosol] + Hexadecenoyl-CoA (n-C16:1CoA) [cytosol] + Diphosphate [cytosol]. Fatty-acid-CoA ligase (hexadecenoate transport via vectoral Co-A coupling), encoded by fadD or ydiD.
- H2O + Hexadecenoyl-CoA (n-C16:1CoA) => CoA + H+ + Hexadecenoate (n-C16:1) in the cytosol. Fatty-acid-CoA thioesterase (hexadecenoate), encoded by tesB.
- ATP C10H12N5O13P3 [cytosol] + CoA [cytosol] + H+ [periplasm] + Octadecanoate (n-C18:0) [periplasm] => AMP C10H12N5O7P [cytosol] + H+ [cytosol] + Diphosphate [cytosol] + Stearoyl-CoA (n-C18:0CoA) [cytosol]. Fatty-acid-CoA ligase (octadecanoate transport via vectoral Co-A coupling), encoded by ydiD or fadD.
- H2O + Stearoyl-CoA (n-C18:0CoA) => CoA + H+ + Octadecanoate (n-C18:0) in the cytosol. Fatty-acid-CoA thioesterase (octadecanoate) (EC 3.1.2.2), encoded by tesB.
- ATP C10H12N5O13P3 [cytosol] + CoA [cytosol] + H+ [periplasm] + Octadecenoate (n-C18:1) [periplasm] => AMP C10H12N5O7P [cytosol] + H+ [cytosol] + Octadecenoyl-CoA (n-C18:1CoA) [cytosol] + Diphosphate [cytosol]. Fatty-acid-CoA ligase (octadecenoate transport via vectoral Co-A coupling), encoded by fadD or ydiD.
- H2O + Octadecenoyl-CoA (n-C18:1CoA) => CoA + H+ + Octadecenoate (n-C18:1) in the cytosol. Fatty-acid-CoA thioesterase (octadecenoate), encoded by tesB.
- ATP C10H12N5O13P3 [cytosol] + CoA [cytosol] + H+ [periplasm] + Hexanoate (n-C6:0) [periplasm] => AMP C10H12N5O7P [cytosol] + H+ [cytosol] + Hexanoyl-CoA (n-C6:0CoA) [cytosol] + Diphosphate [cytosol]. Fatty-acid-CoA ligase (hexanoate transport via vectoral Co-A coupling), encoded by fadD or ydiD.
- H2O + Hexanoyl-CoA (n-C6:0CoA) => CoA + H+ + Hexanoate (n-C6:0) in the cytosol. Fatty-acid-CoA thioesterase (hexanoate), encoded by tesB.
- ATP C10H12N5O13P3 [cytosol] + CoA [cytosol] + H+ [periplasm] + Octanoate (n-C8:0) [periplasm] => AMP C10H12N5O7P [cytosol] + H+ [cytosol] + Octanoyl-CoA (n-C8:0CoA) [cytosol] + Diphosphate [cytosol]. Fatty-acid-CoA ligase (octanoate transport via vectoral Co-A coupling), encoded by fadD or ydiD.
- H2O + Octanoyl-CoA (n-C8:0CoA) => CoA + H+ + Octanoate (n-C8:0) in the cytosol. Fatty-acid-CoA thioesterase (octanoate), encoded by tesB.
- H2O + Undecaprenyl diphosphate => H+ + Phosphate + Undecaprenyl phosphate in the cytosol. Undecaprenyl-diphosphatase, encoded by ybjG or pgpB or bacA.
- Undecaprenyl phosphate + Uridine 5''-diphospho-{beta}-4-deoxy-4-amino-L-arabinose => Undecaprenyl phosphate-4-amino-4-deoxy-L-arabinose + UDP C9H11N2O12P2 in the cytosol. Undecaprenyl phosphate 4-amino-4-deoxy L-arabinose synthase, encoded by yfbF.
- H2O + Undecaprenyl diphosphate => H+ + Phosphate + Undecaprenyl phosphate in the periplasm. Undecaprenyl-diphosphatase (periplasm), encoded by pgpB or bacA or ybjG.
- GDP-4-dehydro-6-deoxy-D-mannose => GDP-4-oxo-L-fucose in the cytosol. GDP-4-dehydro-6-deoxy-D-mannose epimerase (EC 5), encoded by fcl.
- GDP-4-oxo-L-fucose + H+ + NADPH => GDP-L-fucose + NADP+ in the cytosol. GDP-4-oxo-L-fucose reductase (EC 1.1.1.271), encoded by fcl.
- GDP-D-mannose + H2O => GDP C10H12N5O11P2 + H+ + D-Mannose in the cytosol. GDP-mannose mannosyl hydrolase, encoded by nudD.
- GDP-D-mannose + H2O => GMP C10H12N5O8P + 2 H+ + D-Mannose 1-phosphate in the cytosol. GDP-mannose phyrophosphatase (EC 3.6.1.-, 3.6.1.21), encoded by yffH.
- GDP C10H12N5O11P2 + H+ + D-Mannose 1-phosphate => GDP-D-mannose + Phosphate in the cytosol. Mannose-1-phosphate guanylyltransferase (GDP) (EC 2.7.7.22), encoded by cpsB.
- GDP-D-mannose => GDP-4-dehydro-6-deoxy-D-mannose + H2O in the cytosol. GDP-D-mannose dehydratase (EC 4.2.1.47), encoded by gmd.